Relations of Homo sapiens ASAH1-AS1 in Comparative Toxicogenomics Database, through Pathway Commons

ASAH1-AS1 is affected by BKM120 [PMID 36139627]; sotorasib [PMID 36139627]; trametinib [PMID 36139627].